One subsystem of OptFlux repository model iCY1106, a genome-scale metabolic model of an organism that the file does not name: 97 reactions and 53 genes.

reaction | equation | compartment | EC | gene rule | PMID
Amino acid permease (Dicarboxylic amino acid permease) | l-aspartate [mitochondrion] <=> l-aspartate [cytoplasm] | several | - | MA-156-2 | -
Amino acid transporter arg-13 | l-ornithine [mitochondrion] <=> l-ornithine [cytoplasm] | several | - | MA-213-323 | -
Dicarboxylate:Pi antiporter | oxaloacetate [cytoplasm] + orthophosphate [mitochondrion] => orthophosphate [cytoplasm] + oxaloacetate [mitochondrion] | several | - | (MA-268-124) or (MA-320-206) | -
L-glutamine transporter | l-glutamine [cytoplasm] <=> l-glutamine [mitochondrion] | several | - | - | -
(r)-2-oxoisovalerate transporter | (r)-2-oxoisovalerate [cytoplasm] <=> (r)-2-oxoisovalerate [mitochondrion] | several | - | - | -
L-isoleucine transporter | l-isoleucine [cytoplasm] <=> l-isoleucine [mitochondrion] | several | - | MA-120-15 | -
Pyruvate transporter | pyruvate [cytoplasm] <=> pyruvate [mitochondrion] | several | - | - | -
L-lysine transporter | l-lysine [mitochondrion] <=> l-lysine [cytoplasm] | several | - | (MA-213-498) or (MA-055-282) | -
L-proline transporter | l-proline [cytoplasm] <=> l-proline [mitochondrion] | several | - | (MA-203-21) or (MA-090-2) | -
L-threonine transporter | l-threonine [cytoplasm] <=> l-threonine [mitochondrion] | several | - | - | -
L-tryptophan transporter | l-tryptophan [cytoplasm] <=> l-tryptophan [mitochondrion] | several | - | - | -
L-valine transporter | l-valine [cytoplasm] <=> l-valine [mitochondrion] | several | - | - | -
L-methionine transporter | L-methionine [cytoplasm] <=> L-methionine [mitochondrion] | several | - | - | -
L-serine transporter | l-serine [cytoplasm] <=> l-serine [mitochondrion] | several | - | - | -
L-cysteine transporter | l-cysteine [cytoplasm] <=> l-cysteine [mitochondrion] | several | - | (MA-323-53) or (MA-320-44) | -
L-alanine transporter | L-alanine [cytoplasm] <=> L-alanine [mitochondrion] | several | - | - | -
L-leucine transporter | l-leucine [cytoplasm] <=> l-leucine [mitochondrion] | several | - | - | -
L-tyrosine transporter | l-tyrosine [cytoplasm] <=> l-tyrosine [mitochondrion] | several | - | (MA-162-321) or (MA-189-423) | -
L-glycine transporter | glycine [cytoplasm] <=> glycine [mitochondrion] | several | - | - | -
glycogen transporter | Glycogen [cytoplasm] <=> Glycogen [extracellular] | several | - | - | -
L-citrulline transporter | l-citrulline [cytoplasm] <=> l-citrulline [mitochondrion] | several | - | - | -
The NAD+ transporter | nad+ [cytoplasm] <=> nad+ [mitochondrion] | several | - | (MA-297-371) or (MA-323-45) | -
The NADP transporter | nicotinamide adenine dinucleotide phosphate [cytoplasm] <=> nicotinamide adenine dinucleotide phosphate [mitochondrion] | several | - | MA-297-371 | -
GABA-specific permease | 4-aminobutanoate [cytoplasm] <=> 4-aminobutanoate [mitochondrion] | several | - | - | -
(S)-lactate transporter | (s)-lactate [cytoplasm] <=> (s)-lactate [mitochondrion] | several | - | - | -
Mitochondrial GTP/GDP exchanger | GDP C10H12N5O11P2 [mitochondrion] + GTP C10H12N5O14P3 [cytoplasm] => GTP C10H12N5O14P3 [mitochondrion] + GDP C10H12N5O11P2 [cytoplasm] | several | - | (MA-101-622) or (MA-139-95) | -
Ethanol transporter | ethanol [cytoplasm] <=> ethanol [mitochondrion] | several | - | - | -
Mitochondrial carnitine/acylcarnitine carrier protein | carnitine [cytoplasm] <=> carnitine [mitochondrion] | several | - | MA-101-208 | -
Hydrochloric acid transporter | 2-hydroxybutane-1,2,4-tricarboxylate [cytoplasm] <=> 2-hydroxybutane-1,2,4-tricarboxylate [mitochondrion] | several | - | - | -
K+/H+?antiporters | H+ [cytoplasm] + potassium [mitochondrion] <=> H+ [mitochondrion] + potassium [cytoplasm] | several | - | (MA-055-183) or (MA-270-11) | -
Succinate/fumarate mitochondrial antiporter | fumarate [mitochondrion] + succinate [cytoplasm] <=> succinate [mitochondrion] + fumarate [cytoplasm] | several | - | (MA-073-464) or (MA-210-112) | -
malate/succinate mitochondrial shuttle | (s)-malate [mitochondrion] + succinate [cytoplasm] <=> succinate [mitochondrion] + (s)-malate [cytoplasm] | several | - | (MA-153-359) or (MA-189-467) | -
Dicarboxylate carrier | orthophosphate [mitochondrion] + (s)-malate [cytoplasm] <=> orthophosphate [cytoplasm] + (s)-malate [mitochondrion] | several | - | MA-153-359 | -
Citrate transport | citrate [cytoplasm] + (s)-malate [cytoplasm] <=> citrate [mitochondrion] + (s)-malate [mitochondrion] | several | - | MA-153-359 | -
Citrate transport protein | citrate [mitochondrion] + isocitrate [cytoplasm] <=> citrate [cytoplasm] + isocitrate [mitochondrion] | several | - | (MA-182-165) or (MA-184-219) | -
acal transporter | acetaldehyde [cytoplasm] <=> acetaldehyde [mitochondrion] | several | - | - | -
L-2-amino-3-oxobutanoate transporter | 2-amino-3-oxobutanoate [cytoplasm] <=> 2-amino-3-oxobutanoate [mitochondrion] | several | - | - | -
Dicarboxylate carrier | orthophosphate [mitochondrion] + succinate [cytoplasm] => orthophosphate [cytoplasm] + succinate [mitochondrion] | several | - | MA-153-359 | -
Urea active transporter | Urea [cytoplasm] <=> Urea [mitochondrion] | several | - | (MA-182-21) or (MA-101-1) or (MA-120-176) | -
zymst transporter | zymosterol [mitochondrion] <=> zymosterol [cytoplasm] | several | - | (MA-090-42) or (MA-173-8) | -
alpha-d-glutamyl phosphate transporter | alpha-d-glutamyl phosphate [mitochondrion] <=> alpha-d-glutamyl phosphate [cytoplasm] | several | - | - | -
CO2 transporter | carbon dioxide [cytoplasm] <=> carbon dioxide [mitochondrion] | several | - | - | -
n2-acetyl-l-ornithine transporter | n2-acetyl-l-ornithine [mitochondrion] <=> n2-acetyl-l-ornithine [cytoplasm] | several | - | - | -
carbamoyl phosphate transporter | carbamoyl phosphate [cytoplasm] <=> carbamoyl phosphate [mitochondrion] | several | - | - | -
HCO3 transporter | hydrogencarbonate [mitochondrion] <=> hydrogencarbonate [cytoplasm] | several | - | - | -
sulfite transporter | sulfite [cytoplasm] <=> sulfite [mitochondrion] | several | - | (MA-268-124) or (MA-320-206) | -
acetate transporter | acetate [cytoplasm] <=> acetate [mitochondrion] | several | - | MA-153-52 | -
ammonia transporter | ammonia [cytoplasm] <=> ammonia [mitochondrion] | several | - | - | -
isopentenyl diphosphate transporter | isopentenyl diphosphate [cytoplasm] <=> isopentenyl diphosphate [mitochondrion] | several | - | - | -
1,2-dihydroxy-5-(methylthio)pent-1-en-3-one transporter | dimethylallyl diphosphate [mitochondrion] <=> dimethylallyl diphosphate [cytoplasm] | several | - | - | -
N-formylkynurenine transporter | N-formylkynurenine [extracellular] <=> N-formylkynurenine [cytoplasm] | several | - | - | -
c40coa transporter | butanoyl-coa [cytoplasm] <=> butanoyl-coa [mitochondrion] | several | - | (MA-072-8) or (MA-120-408) or (MA-323-33) or (MA-173-209) | -
c60coa transporter | hexanoyl-coa [cytoplasm] <=> hexanoyl-coa [mitochondrion] | several | - | (MA-072-8) or (MA-120-408) or (MA-323-33) or (MA-173-209) | -
c80coa transporter | octanoyl-coa [cytoplasm] <=> octanoyl-coa [mitochondrion] | several | - | (MA-072-8) or (MA-120-408) or (MA-323-33) or (MA-173-209) | -
c100coa transporter | decanoyl-coa [cytoplasm] <=> decanoyl-coa [mitochondrion] | several | - | (MA-072-8) or (MA-120-408) or (MA-323-33) or (MA-173-209) | -
ctp transporter | CTP C9H12N3O14P3 [cytoplasm] <=> CTP C9H12N3O14P3 [mitochondrion] | several | - | MA-055-300 | -
sam transporter | s-adenosyl-l-methionine [cytoplasm] <=> s-adenosyl-l-methionine [mitochondrion] | several | - | MA-101-349 | -
adenine transporter | adenine [cytoplasm] <=> adenine [mitochondrion] | several | - | MA-334-385 | -
pi transporter | H+ [cytoplasm] + orthophosphate [cytoplasm] => H+ [mitochondrion] + orthophosphate [mitochondrion] | several | - | (MA-182-24) or (MA-101-410) or (MA-139-199) | -
Multidrug resistance-associated protein 5 | adenosine 5'-monophosphate [cytoplasm] <=> adenosine 5'-monophosphate [mitochondrion] | several | - | MA-055-75 | -
Multidrug resistance-associated protein 5 | guanosine 5'-phosphate [cytoplasm] <=> guanosine 5'-phosphate [mitochondrion] | several | - | MA-055-75 | -
Multidrug resistance-associated protein 5 | guanosine 5'-phosphate [cytoplasm] <=> guanosine 5'-phosphate [extracellular] | several | - | MA-055-75 | -
Multidrug resistance-associated protein 5 | glutathione [cytoplasm] <=> glutathione [mitochondrion] | several | - | MA-055-75 | -
orotate transporter | orotate [mitochondrion] <=> orotate [cytoplasm] | several | - | - | -
sphingosine 1-phosphate transporter | sphingosine 1-phosphate [cytoplasm] <=> sphingosine 1-phosphate [mitochondrion] | several | - | - | -
sphinganine 1-phosphate transporter | sphinganine 1-phosphate [cytoplasm] <=> sphinganine 1-phosphate [mitochondrion] | several | - | - | -
(r)-pantoate transporter | (r)-pantoate [mitochondrion] <=> (r)-pantoate [cytoplasm] | several | - | - | -
s-adenosyl-4-methylthio-2-oxobutanoate transporter | s-adenosyl-4-methylthio-2-oxobutanoate [mitochondrion] <=> s-adenosyl-4-methylthio-2-oxobutanoate [cytoplasm] | several | - | - | -
3-Hexaprenyl-4-hydroxybenzoate transporter | 3-Hexaprenyl-4-hydroxybenzoate [cytoplasm] <=> 3-Hexaprenyl-4-hydroxybenzoate [mitochondrion] | several | - | - | -
s-adenosyl-l-homocysteine transporter | s-adenosyl-l-homocysteine [mitochondrion] <=> s-adenosyl-l-homocysteine [cytoplasm] | several | - | - | -
5-Deoxyadenosine transporter | 5'-Deoxyadenosine [mitochondrion] <=> 5'-Deoxyadenosine [cytoplasm] | several | - | - | -
sulfur transporter | sulfur [cytoplasm] <=> sulfur [mitochondrion] | several | - | - | -
o-acetyl-l-serine transporter | o-acetyl-l-serine [cytoplasm] <=> o-acetyl-l-serine [mitochondrion] | several | - | - | -
FAD/FMN antiport | Flavin adenine dinucleotide oxidized [cytoplasm] + riboflavin-5-phosphate [mitochondrion] => Flavin adenine dinucleotide oxidized [mitochondrion] + riboflavin-5-phosphate [cytoplasm] | several | - | MA-073-619 | -
riboflavin transporter | vitamin b2;riboflavin [cytoplasm] <=> vitamin b2;riboflavin [mitochondrion] | several | - | MA-067-317 | -
protein-dihydrolipoyllysine | protein-dihydrolipoyllysine [mitochondrion] <=> protein-dihydrolipoyllysine [cytoplasm] | several | - | - | -
L-Fucose 1-phosphate transporter | L-Fucose 1-phosphate [mitochondrion] <=> L-Fucose 1-phosphate [cytoplasm] | several | - | - | -
GDP-L-fucose transporter | GDP-L-fucose [mitochondrion] <=> GDP-L-fucose [cytoplasm] | several | - | - | -
hydroxymethylbilane transporter | hydroxymethylbilane [mitochondrion] <=> hydroxymethylbilane [cytoplasm] | several | - | - | -
s-aminomethyldihydrolipoylprotein transporter | s-aminomethyldihydrolipoylprotein [mitochondrion] <=> s-aminomethyldihydrolipoylprotein [cytoplasm] | several | - | - | -
5-hydroxyisourate transporter | 5-hydroxyisourate [mitochondrion] <=> 5-hydroxyisourate [cytoplasm] | several | - | - | -
5-hydroxy-2-oxo-4-ureido-2,5-dihydro-1H imidazole-5-carboxylate transporter | 5-hydroxy-2-oxo-4-ureido-2,5-dihydro-1H imidazole-5-carboxylate [mitochondrion] <=> 5-hydroxy-2-oxo-4-ureido-2,5-dihydro-1H imidazole-5-carboxylate [cytoplasm] | several | - | - | -
coa transporter | coenzyme a [cytoplasm] <=> coenzyme a [mitochondrion] | several | - | MA-067-332 | -
metthf transporter | 5,10-methylenetetrahydrofolate [cytoplasm] <=> 5,10-methylenetetrahydrofolate [mitochondrion] | several | - | - | -
2-oxobutanoate transporter | 2-oxobutanoate [cytoplasm] <=> 2-oxobutanoate [mitochondrion] | several | - | - | -
5-aminolevulinate transporter | 5-aminolevulinate [mitochondrion] <=> 5-aminolevulinate [cytoplasm] | several | - | - | -
coproporphyrinogen iii transporter | coproporphyrinogen iii [cytoplasm] <=> coproporphyrinogen iii [mitochondrion] | several | - | - | -
heme b transporter | heme b [cytoplasm] <=> heme b [mitochondrion] | several | - | MA-153-62 | -
l-cystathionine transporter | l-cystathionine [cytoplasm] <=> l-cystathionine [mitochondrion] | several | - | - | -
3-isovaleryl-coa transporter | 3-isovaleryl-coa [mitochondrion] <=> 3-isovaleryl-coa [cytoplasm] | several | - | - | -
l-2-aminoadipate 6-semialdehyde transporter | l-2-aminoadipate 6-semialdehyde [cytoplasm] <=> l-2-aminoadipate 6-semialdehyde [mitochondrion] | several | - | - | -
(s)-3-nethyl-2-oxopentanoate transporter | (s)-3-nethyl-2-oxopentanoate [cytoplasm] <=> (s)-3-nethyl-2-oxopentanoate [mitochondrion] | several | - | - | -
glutamate uniporter | l-glutamate [mitochondrion] <=> l-glutamate [cytoplasm] | several | - | (MA-213-421) or (MA-334-7) or (MA-334-288) | -
glutamate and asparate transporter | l-glutamate [cytoplasm] + l-aspartate [mitochondrion] => l-glutamate [mitochondrion] + l-aspartate [cytoplasm] | several | - | (MA-213-421) or (MA-334-7) or (MA-334-288) | -
2-oxoglutarate transporter | 2-oxoglutarate [cytoplasm] <=> 2-oxoglutarate [mitochondrion] | several | - | (MA-120-595) or (MA-323-110) or (MA-120-22) | -
Mitochondrial 2-oxodicarboxylate carrier | 2-oxoglutarate [mitochondrion] => 2-oxoglutarate [cytoplasm] | several | - | (MA-120-595) or (MA-323-110) | -
Boundary reactions, cytoplasm, both ways: porphobilinogen.

Genes: MA-156-2, MA-213-323, MA-268-124, MA-320-206, MA-120-15, MA-213-498, MA-055-282, MA-213-421, MA-334-7, MA-334-288, MA-203-21, MA-090-2, MA-323-53, MA-320-44, MA-162-321, MA-189-423, MA-297-371, MA-323-45, MA-101-622, MA-139-95, MA-120-595, MA-323-110, MA-120-22, MA-101-208, MA-055-183, MA-270-11, MA-073-464, MA-210-112, MA-153-359, MA-189-467, MA-182-21, MA-101-1, MA-120-176, MA-182-165, MA-184-219, MA-090-42, MA-173-8, MA-153-52, MA-072-8, MA-120-408, MA-323-33, MA-173-209, MA-055-300, MA-101-349, MA-334-385, MA-182-24, MA-101-410, MA-139-199, MA-055-75, MA-073-619, MA-067-317, MA-067-332, MA-153-62

Subsystem: Mitochondrial membrane transport